Automatic matches of the figure's words to Homo sapiens gene names (unchecked): TRAF6, TLR4, 100187907, IRF3, TRADD, CCR2

Caption: Signaling and pathways in which equol exerts anti-inflammatory effects. (A): PGE2 pathway []. (B): TNF-α [] and IL-1 pathway []. (C): TLR4 [] and IL-6 pathway []. (D): MCP-1 pathway []. “⏊” indicates the inhibitory effect by equol. PGE2: prostaglandin E2, cAMP: cyclic adenosine monophosphate, PKA: protein kinase A, IL: interleukin, TNF: tumor necrosis factor, iNOS: nitric oxide system, TNFR: TNF receptor, TRADD: TNFR1-associated death domain protein, TRAF2: TNF receptor-associated factor 2, PI3K or Akt: phosphoinositide 3-kinases, MAPK or P38: mitogen-activated protein kinase, AP: activator protein, NF-kB: nuclear factor kappa B, ICAM: intercellular adhesion molecule, VCAM: vascular cell adhesion molecule, IL-R: interleukin receptor, LPS: lipopolysaccharide, TLR: Toll-like receptor, TRIF: Toll/IL-1R domain-containing adaptor-inducing IFN-β, TRAM: TRIF-related adaptor molecule, TRAF: TNFR-associated factor, RIP: receptor-interacting protein, IRF: IFN regulatory factor, IFN: interferon, JAK: janus kinase, SHP: Src homology-2 domain-containing protein tyrosine phosphatase, AR: androgen receptor, MCP: monocyte chemoattractant protein, CCR: Chemokine receptor, MCPIP: monocyte chemoattractant protein-induced protein.
Paper: Potential Protective Effects of Equol (Soy Isoflavone Metabolite) on Coronary Heart Diseases—From Molecular Mechanisms to Studies in Humans. Xiao Zhang, et al. Nutrients. 2021 Nov;13(11):3739. PMC8622975, F3
Pathway figure: Protective Effects of Equol (Soy Isoflavone Metabolite) on Coronary Heart Diseases—From Molecular Mechanisms to Studies in Humans
